phosphotriesterase-related protein
KEGG ortholog K07048
Symbol: PTER, php

[Functional classification]
* KEGG Orthology (KO) > Not Included in Pathway or Brite > Poorly characterized > General function prediction only

[Genes in model organisms]
* Homo sapiens (human): PTER
* Mus musculus (house mouse): Pter
* Drosophila melanogaster (fruit fly): CG18473
* Escherichia coli K-12 MG1655: php
* Rattus norvegicus (rat): Pter
* Danio rerio (zebrafish): pter
* Mycobacterium tuberculosis H37Rv: php

[Cross-references]
* COG: COG1735

[References]
* Merone L et al. A thermostable phosphotriesterase from the archaeon Sulfolobus solfataricus: cloning, overexpression and properties. Extremophiles 9:297-305 (2005) doi:10.1007/s00792-005-0445-4
